Regulon: MntR regulon
Species: Corynebacterium urealyticum DSM 7109
Database: RegPrecise 3
Biological process: Manganese homeostasis
Effector: Manganese ion, (Mn2+)
Regulator family: DtxR
Regulator locus tag: cur_0586
Regulog: MntR - Corynebacteriaceae
Regulator type: Transcription factor
Regulation mode: repressor
Size: 2 genes in 1 operons
Method: comparative genomics reconstruction; positions are relative to the first gene's start codon

Regulated operons:
- mtsB-mtsCA. Site: AAGTTCAATACATTGAACTT at -56 (score 6.6). Genes: mtsB (cur_0526): Manganese ABC transporter, ATP-binding protein; mtsCA (cur_0525): Manganese ABC transporter, permease and substrate-binding protein.
